Pathway: UMP biosynthesis via salvage pathway
Organism: Streptococcus pyogenes serotype M4 (strain MGAS10750)

Class: Pyrimidine metabolism

Sub-pathway: UMP from uracil
Step 1 of 1: Uracil phosphoribosyltransferase, gene upp (MGAS10750_Spy0323), UniProt Q1J888, EC 2.4.2.9
  UMP + diphosphate = 5-phospho-alpha-D-ribose 1-diphosphate + uracil [RHEA:13017]
  Cofactors: Mg(2+)
  Regulation: Allosterically activated by GTP.
  Function: Catalyzes the conversion of uracil and 5-phospho-alpha-D-ribose 1-diphosphate (PRPP) to UMP and diphosphate.
  Evidence for the pathway: by sequence model
